Type: protein
Organism: Homo sapiens

Targets:
1. [this protein] up-regulates the activity of DDX21 by deacetylation at Lys18, Lys600, Lys137. PMID 28790157
2. [this protein] up-regulates the activity of FBL by deacetylation at Lys206, Lys121, Lys102, Lys205. PMID 30540930
3. [this protein] up-regulates the activity of H3-2 by deacetylation at Lys19, Lys38, Lys37. PMID 22722849, PMID 30653310
4. [this protein] up-regulates the activity of H3-3A by deacetylation at Lys38, Lys37, Lys19. PMID 30653310, PMID 22722849
5. [this protein] up-regulates the activity of H3-4 by deacetylation at Lys38, Lys19, Lys37. PMID 30653310, PMID 22722849
6. [this protein] up-regulates the activity of H3-5 by deacetylation at Lys38, Lys37, Lys19. PMID 30653310, PMID 22722849
7. [this protein] up-regulates the activity of H3C1 by deacetylation at Lys19, Lys37, Lys38. PMID 22722849, PMID 30653310
8. [this protein] up-regulates the activity of H3C15 by deacetylation at Lys37, Lys19, Lys38. PMID 30653310, PMID 22722849
9. [this protein] up-regulates the activity of SAR1A by deacetylation. PMID 28790157
10. [this protein] down-regulates the activity of ATM by deacetylation at Lys3016. PMID 30944854
11. [this protein] down-regulates the activity of DDB1 by deacetylation. PMID 28886238
12. [this protein] down-regulates the activity of RAN by deacetylation at Lys37. PMID 31075303
13. [this protein] down-regulates TP53 by deacetylation. PMID 18239138

Regulator: SIRT7
Identifier: Q9NRC8
Protein name: NAD-dependent protein deacetylase sirtuin-7